Reaction: N-succinyl-L-amino acid residue (CHEBI:85535) => N-succinyl-D-amino acid (CHEBI:85536)

Mechanism proposal 1 (rating 3 of 3): The mechanism is proposed to proceed via a two-base proton abstraction. The alpha-proton of an N-acylamino acid is abstracted by a neutral Lys to produce the enolic intermediate stabilized by the divalent metal ion. A proton is donated by the other (positive) Lys to the intermediate to yield the racemised product.This second Lys can then can then reversibly act as the principle base as shown in the scheme.
Step 1. Lys269 abstracts a proton from the substrate with concomitant double bond rearrangement.
Step 2. The oxyanion intermediate collapses, with concomitant double bond rearrangement and deprotonation of Lys170.
Chemical components: proton transfer, assisted keto-enol tautomerisation
References: (PMID:15313614); (PMID:16650857); doi:10.1021/bi011641p; (PMID:25875730); (PMID:16584181)

Catalytic residues:
- Lys170 (Lys170 in PDB 1r0m chain A, CATH 3.20.20.120): proton donor
- Gly297 (Gly297 in PDB 1r0m chain A, CATH 3.20.20.120), main-N: transition state stabiliser
- Asp195 (Asp195 in PDB 1r0m chain A, CATH 3.20.20.120): metal ligand
- Glu220 (Glu220 in PDB 1r0m chain A, CATH 3.20.20.120): metal ligand
- Asp245 (Asp245 in PDB 1r0m chain A, CATH 3.20.20.120): metal ligand
- Lys269 (Lys269 in PDB 1r0m chain A, CATH 3.20.20.120): proton acceptor
- Ser142 (Ser142 in PDB 1r0m chain A, CATH 3.20.20.120): transition state stabiliser
- Lys168 (Lys168 in PDB 1r0m chain A, CATH 3.20.20.120): transition state stabiliser

The enzyme is N-succinylamino acid racemase (EC 5.1.1.10), M-CSA entry 377. Reference protein: DR_0044 (Q9RYA6) of Deinococcus radiodurans (strain ATCC 13939 / DSM 20539 / JCM 16871 / CCUG 27074 / LMG 4051 / NBRC 15346 / NCIMB 9279 / VKM B-1422 / R1).
N-succinylamino acid racemase (NAAAR) catalyses the racemisation of N-succinyl-D/L-amino acids, as part of a pathway for the conversion of D- to L-amino acids. NAAARs act on a broad range of N-acylamino acids rather than amino acids. This function is of significant interest in industry where enantiopure amino acids are inportant as chiral building blocks for antibiotics, herbicides, and drugs. The experimentally characterised enzyme from Geobacillus kaustophilus efficiently catalyses the racemisation of hydrophobic, polar, and some basic N-succinyl-D/L-amino acids. These enzymes are members of the enolase superfamily and highly similar to enzymes in the o-succinylbenzoate synthase family, and some may also function biologically as OSBSs. Although the reaction catalyzed by this family is similar to that catalyzed by the NSAR2 family (differing only in the preference of N-succinyl arginine/lysine for NSAR2 versus N-succinyl hydrophobic amino acids for NSAR), phylogenetic analysis suggests that these two families have independent evolutionary origins within the enolase superfamily. Not surprisingly, the amino acids responsible for substrate recognition appear to differ between the two families.
